YvqC regulon
Bacillus subtilis 168, DBTBS 4.1

Two component system: yvqE/yvqC (LiaS/liaR) responds to perturbations of the cell envelope induced by lipid II interacting antibiotics such as vancomycin, ramoplanin, nisin, and bacitracin. Jordan S, et al. (2006) suggest a model of three component signaling system (LiaFRS) which integrates both positive and negative feed back loops to transduce cell envelop stress signals. (LiaF, putative a membrane protein, is a potent negative regulator of LiaR-dependent gene expression.)

Positions: relative to the transcription start

Activated targets (9):
Operon yvqIHGFEC
  - yvqI: SigA promoter, site TGCGAGATACGACTCCGGTCTTATATAAAA at -80:-50, Mascher T, et al. (2003): DB,HB; Mascher T, et al. (2004): DP (This result shows candidate region which has two direct repeats, ATGGG{TCCGGT}GCGAGATACGAC{TCCGGT}CTTAT, at -89:-56.); Jordan S, et al. (2007): FT,RG
  - yvqH
  - yvqG
  - yvqF
  - yvqE
  - yvqC
Operon yhcYZ-yhdA
  - yhcY, two-component sensor histidine kinase [YhcZ]: site TTTTTCTCATCCAAAAGTCTGAAAGAAAAT at -80:-51, Jordan S, et al. (2006): DP, PE, RG, SDM; Kobayashi K, et al. (2001): AR
  - yhcZ, two-component response regulator [YhcY]
  - yhdA
